5-Methyl-1-naphthoate (cpd31362) in ModelSEED biochemistry

formula C12H9O2, charge -1, mass 186.0681; SMILES Cc1cccc2c(C(=O)[O-])cccc12; InChIKey VLEZTIKHFUAVRK-UHFFFAOYSA-M

Synonyms: 5-methyl-1-naphthoic acid; 5-methylnaphthalene-1-carboxylate

KEGG C20803; MetaCyc CPD-16514; ChEBI 78251

Formed in:
- 3 NADPH + Acetyl-CoA + 7 H+ + 5 Malonyl-CoA => 4 H2O + 3 NADP + 6 CoA + 5 CO2 + 5-Methyl-1-naphthoate (rxn42671, EC 2.3.1.236)
Consumed in:
- NADPH + O2 + H+ + 5-Methyl-1-naphthoate => H2O + NADP + 3-Hydroxy-5-methyl-1-naphthoate (rxn40459, EC 1.14.13.189)